Pathway figure: Toll-Like Receptor 2 Pathway Regulates the Ppargc1a/b Metabolic Co-Activators in Mice with Staphylococcal aureus Sepsis
Paper: A Toll-Like Receptor 2 Pathway Regulates the Ppargc1a/b Metabolic Co-Activators in Mice with Staphylococcal aureus Sepsis. Timothy E. Sweeney, et al. PLoS One. 2011;6(9):e25249. PMC3180377, Figure 9
Text mining of the figure suggests these Homo sapiens genes: TLR2, TLR4, TIRAP, MYD88, IRAK4, TRAF6, TLR3, TRAF3, IRF7, IRF3, PPARGC1A

Caption: Pathway 1 shows the canonical TLR2 MyD88-dependent signaling pathway that activates NF-kB after S. aureus. Pathway 2 shows TLR4 MyD88-dependent signaling to NF-kB and MyD88–independent signaling to TRIF/TRAM. Both MyD88 pathways have been excluded as causes of the Ppargc1a gene expression. Pathway 3 shows a putative TLR2-TLR4 heterodimer interacting with TRIF/TRAM. Pathway 4 indicates TLR2 in the TLR4 null state, as a homodimer or a heterodimer involving a non-TLR4 partner such as TLR1 or 6, interacting with TRIF/TRAM and unmasking the innate immune regulation of Ppargc1a expression. Pathway 5 shows canonical TLR3 endosome signaling also excluded in Ppargc1 gene regulation after S. aureus; however, independent TLR3 activation partially rescues the Ppargc1 phenotype in mice. TIRAP is Toll/interleukin-1 receptor domain-containing adapter protein (MAL); IRAK4 is Interleukin-1 receptor-associated kinase 4; TRAF3 and TRAF6 are TNF receptor-associated factor 3 and 6; TAK1 is TGF-beta-activated kinase 1 and TBK1 is NF-kappa-B-activating kinase.
